Sickle cell disease
Homo sapiens pathway, WikiPathways WP5604
Classified as: erythrocyte; endothelial cell; disease pathway; sickle cell anemia; neutrophil; platelet; cardiovascular system disease pathway

This pathway shows the molecular pathophysiology of sickle cell disease.  

(A) A single–nucleotide variant in the β-globin gene replaces glutamic acid with valine at position 6 of the β-globin chain. Upon deoxygenation, the resulting hemoglobin S (HbS) molecules polymerize into rigid fibers, driving erythrocyte sickling (clockwise). 

(B) Sickled cells cause impaired blood rheology and enhanced adhesion of erythrocytes to neutrophils, platelets, and the endothelium, leading to slowed or obstructed microvascular flow -- called vaso-occlusion. Vaso-occlusion in turn promotes ischemia-reperfusion (I-R) injury (clockwise).

(C) HbS polymer formation also leads to red cell membrane damage and hemolysis (counterclockwise), releasing cell-free hemoglobin (Hb) into circulation. Oxygenated Hb (Fe²⁺) contributes to endothelial dysfunction by consuming nitric oxide (NO) and producing nitrate (NO₃⁻) and methemoglobin (Fe³⁺). Hb can also undergo Fenton chemistry with H₂O₂, generating hydroxyl radicals (•OH) and additional methemoglobin. Methemoglobin (Fe³⁺) can degrade and release cell-free heme (counterclockwise), a potent erythrocyte-derived DAMP.

(D) ROS production, TLR4 activation, NET formation, release of tissue- or cell-derived DAMPs, extracellular DNA, and other yet-undefined mediators generated by cell-free heme or I-R injury can induce sterile inflammation by activating the inflammasome in vascular and immune cells, leading to IL-1β release. Sterile inflammation then reinforces vaso-occlusion through a positive feedback loop that increases neutrophil, platelet, and endothelial adhesiveness.

Inspired by figure 1 in Sundd 2018.

How the pathway is wired:
- HBA1:HBA2:2xHBB complex leads to Hemolysis (catalysed by O₂)
- HBA1:HBA2:2xHBB complex is converted to Hb polymer bundles (HBB) (catalysed by O₂)
- Hemolysis leads to HBA1:HBA2:2xHBB complex
- HBA1:HBA2:2xHBB complex leads to HBA1:HBA2:2xHBB complex
- HBA1:HBA2:2xHBB complex binds Heme
- HBA1:HBA2:2xHBB complex leads to Heme
- Heme binds Fe³⁺
- Heme leads to [Neutrophil extracellular traps (NETs)]
- Heme leads to TLR4
- Heme leads to ROS
- [Neutrophil extracellular traps (NETs)] stimulates (IL1B, IL18)
- (IL1B, IL18) leads to [Sterile inflammation]
- [Sterile inflammation] leads to [Vaso-occlusion]
- [Vaso-occlusion] leads to Ischemia-reperfusion injury
- Ischemia-reperfusion injury leads to [Damage-associated molecular patterns (DAMPs)]
- Ischemia-reperfusion injury leads to DNA damage
- [Damage-associated molecular patterns (DAMPs)] leads to (IL1B, IL18)
- DNA damage stimulates (IL1B, IL18)
- TLR4 stimulates (IL1B, IL18)
- ROS leads to (IL1B, IL18)
- Heme binds Fe²⁺
- Fe²⁺ binds O₂
- Hb polymer bundles (HBB) leads to Sickling
- Sickling leads to [Vaso-occlusion]
- H₂O₂ leads to OH
- NO leads to NO₃⁻

Members (6): HBB, HBA1, HBA2, TLR4, IL1B, IL18

Compounds: NO (CHEBI:16480), O₂ (CHEBI:15379), Fe²⁺ (CHEBI:29033), Fe³⁺ (CHEBI:29034), H₂O₂ (CHEBI:16240), OH (CHEBI:29191), NO₃⁻ (CHEBI:17632), Heme (CHEBI:30413), ROS (CHEBI:26523)

Linked pathways: Neutrophil extracellular traps (NETs); Endothelial dysfunction; HbS polymerization; Vaso-occlusion; Sterile inflammation; Damage-associated molecular patterns (DAMPs)
Diagram labels: Hemoglobin; HbS; B6 Glu -> Val; Erythrocyte; Cell-free hemoglobin; Endothelial cell; Methemoglobin; Neutrophil; Blood vessel; Oxidation; Platelet; Cell-free heme; Inflammasome activation
Notes on components:
- [Damage-associated molecular patterns (DAMPs)]: Damage-associated molecular patterns (DAMPs)
References:
- Sundd P et al. (2019) Pathophysiology of Sickle Cell Disease. Annu Rev Pathol. PMID 30332562